Hal (MGI:MGI:96010)
GO-CAM causal activity model. Organism: Mus musculus.

Annotated activities:
- Hal has histidine ammonia-lyase activity [direct assay: PMID 8486363]
- Hal acts causally upstream of or within L-histidine catabolic process [direct assay: PMID 8486363]